MNXR150528: CCA tRNA nucleotidyltransferase

Reaction: 2 CTP + ATP + tRNA precursor = 3 diphosphate + tRNA with a 3' CCA end
Not balanced or not checked.
Compounds:
- CTP (MNXM1103718; chebi:37563), C9H12N3O14P3, charge -4, SMILES NC1=NC(=O)N([C@@H]2O[C@H](COP(=O)([O-])OP(=O)([O-])OP(=O)([O-])[O-])[C@@H](O)[C@H]2O)C=C1
- ATP (MNXM3; chebi:30616), C10H12N5O13P3, charge -4, SMILES NC1=NC=NC2=C1N=CN2[C@@H]1O[C@H](COP(=O)([O-])OP(=O)([O-])OP(=O)([O-])[O-])[C@@H](O)[C@H]1O
- tRNA precursor (MNXM5965; chebi:10668), C15H25O16P2*3, charge 0, SMILES [*][C@@H]1O[C@H](COP(=O)(O)O[C@H]2[C@@H](O)[C@H]([*])O[C@@H]2COP(=O)(O)O[C@H]2[C@@H](O)[C@H]([*])O[C@@H]2CO)[C@@H](O)[C@H]1O
- diphosphate (MNXM11; chebi:33019), HO7P2, charge -3, SMILES [H]OP(=O)([O-])OP(=O)([O-])[O-]
- tRNA with a 3' CCA end (MNXM728034; sabiorkM:28415)
EC numbers: 2.7.7.72 (CCA tRNA nucleotidyltransferase)

The same reaction in each source database:
- SABIO-RK 13137: ATP + 2 CTP + tRNA precursor = 3 Diphosphate + tRNA with a 3' CCA end
